Metabolic mapping
Establishing normal metabolism and differentiation in hepatocellular carcinoma cells by culturing in adult human serum. Rineke Steenbergen, et al. Sci Rep. 2018;8:11685. PMC6076254, F4

Metabolic mapping. Analysis of several metabolic pathways using HumanCyc: Encyclopedia of human genes and metabolism. Each enzyme in a biosynthetic pathway is depicted as a square. Changes in transcription levels are color-coded: red indicates an activated gene (P < 0.05), purple indicates a deactivated gene (P < 0.05) and grey indicates no significant change. Asterisks indicate the (predicted) rate limiting or rate regulating steps of the metabolic pathway. (A) Activity of the main ATP producing pathways in cells (B) cholesterol synthesis and lipogenesis.
